Alterations in the oncogenic pathways in 88 NSCLC cell lines other than the CUL3‐KEAP1‐NRF2 system
Impacts of NRF2 activation in non–small‐cell lung cancer cell lines on extracellular metabolites. Daisuke Saigusa, et al. Cancer Sci. 2020 Feb;111(2):667-678. PMC7004536, F3

Alterations in the oncogenic pathways in 88 NSCLC cell lines other than the CUL3‐KEAP1‐NRF2 system. The numbers of cell lines with non–synonymous mutations in the respective genes are shown. The numbers not in parentheses indicate cell line numbers out of the 88 NSCLC cell lines. The numbers in parentheses indicate cell line numbers out of the 9 NRF2‐high NSCLC cell lines without mutations in the CUL3‐KEAP1‐NRF2 pathway

Text mining of the figure suggests these Homo sapiens genes: EGFR, ERBB2, ALK, RET, ROS1, PTEN, NRAS, KRAS, PI3, PIK3R1, NF1, RIT1, HRAS, AKT1, STK11, BRAF, ATM, MDM2, TSC2, TSC1, TP53, MTOR, ARID1A, ARID1B, CDKN2A, ARID2, SMARCA4, CCND1, CDK4, CCNE1, RB1, SETD2, U2AF1, RBM10
Text mining of the figure suggests these Mus musculus genes: Egfr, Erbb2, Alk, Ret, Ros1, Pten, Nras, Kras, Pik3r1, Nf1, Rit1, Hras, Akt1, Stk11, Braf, Atm, Mdm2, Tsc2, Tsc1, Mtor, Arid1a, Arid1b, Cdkn2a, Arid2, Smarca4, Ccnd1, Cdk4, Ccne1, Rb1, Setd2, U2af1, Rbm10
